Organism: Burkholderia sp. 383
Source: RegPrecise 3
Regulator type: Transcription factor
Size: 2 genes in 1 operons
Method: comparative genomics reconstruction; positions are relative to the first gene's start codon

Regulated operons:
Operon PF02627-PF07883
  Site: ACTGGTTAC-(15)-ATTGGCCAT-(5)-CAGGCCAGC at -107 (score 12.5)
  PF02627 (Bcep18194_B1741): 4-carboxymuconolactone decarboxylase domain/alkylhydroperoxidase AhpD family core domain protein
  PF07883 (Bcep18194_B1742): Cupin 2, conserved barrel

Regulon: BPSS1200 regulon
Regulator family: GntR/MocR
Regulator locus tag: Bcep18194_B1740
Regulog: BPSS1200 - Burkholderia
